5-chloro-6-(1-(2-iminopyrrolidinyl) methyl)uracil hydrochloride
Homo sapiens, Comparative Toxicogenomics Database, MeSH C119063

Interactions in context:
- [5-chloro-6-(1-(2-iminopyrrolidinyl) methyl)uracil hydrochloride results in decreased activity of TYMP protein] results in decreased susceptibility to [Zidovudine co-treated with doxifluridine] (PMID 16457948)
- [5-chloro-6-(1-(2-iminopyrrolidinyl) methyl)uracil hydrochloride results in decreased activity of TYMP protein] which results in decreased susceptibility to doxifluridine (PMID 16457948)
